Pathway figure: Mechanism of resistance and SCC development
Paper: The discovery of vemurafenib for the treatment of BRAF-mutated metastatic melanoma. Alex Kim, et al. Expert Opin Drug Discov. ;11(9):907-916. PMC5443413, Figure 4
Automatic matches of the figure's words to Homo sapiens gene names (unchecked): RAF1, MAP2K2, MAPK1, MAPK3, AKT2, PIK3CA, MAP2K1, AKT1, SERPINB3, PIK3R3, PIK3R4, AKT3, PIK3CD, PIK3CG, MTOR, PIK3CB, PIK3R6, PIK3R5, PDGFRB

Caption: Mechanism of resistance and SCC development. BRAFV600E inhibition via vemurafenib induces paradoxical activation of MAPK through increased CRAF activity and acquired NRAS mutation. In addition, increased PDGFRb expression with subsequent activation of PI3K/AKT pathway for increased resistance. It is hypothesized that these reported mechanisms are shared in drug resistance as well as cutaneous squamous cell carcinoma development.
